L-isoleucine biosynthesis in Bartonella bacilliformis (strain ATCC 35685 / KC583 / Herrer 020/F12,63)

Class: Amino-acid biosynthesis

Sub-pathway: L-isoleucine from 2-oxobutanoate
Step 2 of 4: Ketol-acid reductoisomerase (NADP(+)), gene ilvC (BARBAKC583_0917), UniProt A1UT97, EC 1.1.1.86
  (2R)-2,3-dihydroxy-3-methylbutanoate + NADP(+) = (2S)-2-acetolactate + NADPH + H(+) [RHEA:22068]
  (2R,3R)-2,3-dihydroxy-3-methylpentanoate + NADP(+) = (S)-2-ethyl-2-hydroxy-3-oxobutanoate + NADPH + H(+) [RHEA:13493]
  Cofactors: Mg(2+)
  Evidence for the pathway: by sequence model
